# P2Y purinoceptor 6

Organism: Homo sapiens
Source: CORUM
Cell line: SH-SY5Y cells
Purification: blue native page
Reference: PMID 17481575

P2Y(4) and P2Y(6) receptors form high order complexes in native neuronal phenotypes and the oligomers can be disaggregated down to the dimeric P2Y(4) or to the dimeric and monomeric P2Y(6) receptor (PMID: 17481575).

Subunits (1):
- P2RY6 (pyrimidinergic receptor P2Y6): P2Y purinoceptor 6

Synonyms: P2RY6 homooligomer
Functions: G protein-coupled receptor signaling pathway; G protein-coupled purinergic nucleotide receptor signaling pathway; purinergic nucleotide receptor signaling pathway
